MNXR95113: 8 Amino 7 oxononanoate reversible transport via proton symport

Reaction: PMF [side 1] + (8S)-8-amino-7-oxononanoate [side 1] = PMF [side 2] + (8S)-8-amino-7-oxononanoate [side 2]
Mass and charge balanced. Transport between compartments.
Compounds:
- PMF (MNXM01; mnx:PMF), H, charge 1, SMILES [H+]
- (8S)-8-amino-7-oxononanoate (MNXM726864; chebi:149468), C9H17NO3, charge 0, SMILES C[C@H]([NH3+])C(=O)CCCCCC(=O)[O-]

The same reaction in each source database:
- BiGG 8AONNt2 (8 Amino 7 oxononanoate reversible transport via proton symport): 8-Amino-7-oxononanoate [cytosol] + H+ [cytosol] = H+ [extracellular] + 8-Amino-7-oxononanoate [extracellular]
- ModelSEED rxn09701 (Transport of 8-amino-7-oxononanoate, extracellular; 8-Amino-7-oxononanoate reversible transport via proton symport; Transport of 8-amino-7-oxononanoate; U222): H+ [outside] + 8-Amino-7-oxononanoate [outside] = H+ [inside] + 8-Amino-7-oxononanoate [inside]
